Organism: Homo sapiens

Regulation collected from pathway and interaction resources:
1. Binding partners, no direction known: TRAPPC12 [HINT, Lit-BM-17; PMID 21525244, 33961781, 26186194]; TRAPPC3 [HINT, IntAct, Lit-BM-17, SPIKE; PMID 16828797, 16908848, 18930054, 20372964, 21525244]

Intercellular roles and location: intracellular

Target: TRAPPC6B
Identifier: Q86SZ2
Protein name: Trafficking protein particle complex subunit 6B